Botulinum Toxins, Type A
organism not stated, Comparative Toxicogenomics Database, MeSH D019274

Botulinum Toxins, Type A results in increased cleavage of protein:
- SNAP25 (PMID 30016653)

Interactions in context:
- trimethyloxamine promotes the reaction [Botulinum Toxins, Type A results in increased cleavage of SNAP25 protein] (PMID 30016653)
- [tris(2-carboxyethyl)phosphine results in increased reduction of Botulinum Toxins, Type A] which results in increased cleavage of SNAP25 protein (PMID 30016653)
